# (-)-Maackiain
KEGG compound C10502
Also called: Inermin

Properties
* Formula: C16H12O5
* Exact mass: 284.0685
* Mol weight: 284.26

Reactions
* (-)-Sophorol + NADPH + H+ <=> (-)-Maackiain + NADP+ + H2O (R07752)
* (-)-Maackiain + UDP-glucose <=> Trifolirhizin + UDP (R07753, EC 2.4.1.170)
* Trifolirhizin <=> (-)-Maackiain (R07756)

Pathways
* Isoflavonoid biosynthesis (map00943)

Classification
* Lipids > PK  Polyketides > PK12 Flavonoids > PK1207 Pterocarpans
* Phytochemical compounds > Flavonoids > Isoflavonoids > Pterocarpans

Cross-references
* CAS: 2035-15-6
* PubChem: 12685
* ChEBI: 99
* LIPIDMAPS: LMPK12070050
* KNApSAcK: C00002546
* NIKKAJI: J14.944F
